Increased, glutamate
Key event 1350, AOP-Wiki

Level of organisation: Molecular
Cell type: neuron
Component: process synaptic transmission, glutamatergic (GO:0035249), object L-glutamate(1-) (CHEBI:29985), action increased
Upstream events: Activated, presynaptic neuron 1; Occurrence, Focal Seizure; Status epilepticus; Inositol triphosphate receptor activation; Ryanodine receptor activation
Downstream events: Activated, NMDA receptor; Overactivation, NMDARs; decreased, Bcl-2 expression; increased, Bax expression; Activation, Microglia
Taxa (evidence): zebrafish (high), rat (high)
Life stages: All life stages
Sex: Unspecific (high)

Part of:
- Molecular events lead to epilepsy (AOP 215, as key event)
- presynaptic neuron 1 activation to epilepsy (AOP 230, as key event)
- Acetylcholinesterase Inhibition Leading to Neurodegeneration (AOP 281, as key event)
- Co-activation of IP3R and RyR leads to reduced IQ and increased socio-economic burden through non-cholinergic mechanisms (AOP 490, as key event)

How it works:
Glutamate (Glu) release into the synaptic cleft is primarily caused by excitatory glutamatergic neurons, however there is evidence showing astrocytes releasing glutamate through a calcium-dependent process. A mechanism explaining how astrocytes release glutamate is not well defined, but it could be released through exocytosis(Nedergaard et al. 2002). Glutamate is the main excitatory transmitter in the brain and spinal cord, where it activates both ionotropic and metabotropic receptors. There are 3 main ionotropic receptor classifications, AMPA, Kainate, and NMDA receptors, which are always excitatory (Kandel et al. 2013: 213). Excessive extracellular glutamate release overactivates these signaling pathways, and propagates the excitotoxicity caused by some nerve agents (McDonough and Shih 1997).

How it is measured or detected:
- Glutamate uptake by astrocytes and synaptic cleft concentration can be measured using liquid scintillation spectrometry and radiolabeled glutamate (H3 glutamate) (Lallement et al. 1991). Liquid scintillation spectrometry counts the activity of a radioactive sample by mixing the glutamate with a liquid scintillator (a material that fluorescens) and count photon emissions.
- Another mechanism to measure the glutamate concentration in the synaptic cleft is by microdialysis sampling. This mechanism is inexpensive and easy to use. When microdialysis is paired with other analytical methods such as High-Pressure Liquid Chromatography (HPLC), there is a higher instrumental selectivity and sensitivity (Watson et al. 2006).

Taxonomic applicability:
Taxa:
Zebrafish neurotransmitter systems, including glutamate, are being used more for investigating chemical toxicity (Horzmann and Freeman 2016). Some cited sources above have data from rat experiments.
Life Stage:
Glutamate is functional throughout all life stages. Liu et al. (1996) suggests that immature rat brains show less glutamate-induced neurotoxicity than adult brains.
Sex:
Glutamate and glutamate receptors have been studied in both males and females, with similar functionality (Jafarian et al. 2019).

References:
Horzmann, K. A. and J. L. Freeman (2016), "Zebrafish get connected: investigating neurotransmission targets and alterations in chemical toxicity.” Toxics 4(3).
Jafarian, M., S. M. Modarres Mousavi, F. Alipour, H. Aligholi, F. Noorbakhsh, M. Ghadipasha, J. Gharehdaghi, C. Kellinghaus, S. Kovac, M. Khaleghi Ghadiri, S. G. Meuth, E. J. Speckmann, W. Stummer and A. Gorji (2019), "Cell injury and receptor expression in the epileptic human amygdala.” Neurobiology of Disease 124. DOI: 10.1016/j.nbd.2018.12.017.
Kandel, E., J. Schwartz, T. Jessell, S. Siegelbaum and A. J. Hudspeth (2013), Principles of Neural Science, Fifth Edition. Blacklick, United States, McGraw-Hill Publishing.
Lallement, G., P. Carpentier, A. Collet, I. Pernot-Marino, D. Baubichon and G. Blanchet (1991), "Effects of soman-induced seizures on different extracellular amino acid levels and on glutamate uptake in rat hippocampus.” Brain Research 563(1-2). DOI: 10.1016/0006-8993(91)91539-D.
Liu, Z., C. E. Stafstrom, M. Sarkisian, P. Tandon, Y. Yang, A. Hori and G. L. Holmes (1996), "Age-dependent effects of glutamate toxicity in the hippocampus.” Brain Res Dev Brain Res 97(2).
McDonough, J. H., Jr. and T. M. Shih (1997), "Neuropharmacological mechanisms of nerve agent-induced seizure and neuropathology.” Neurosci Biobehav Rev 21(5).
Nedergaard, M., T. Takano and A. J. Hansen (2002), "Beyond the role of glutamate as a neurotransmitter.” Nature Reviews Neuroscience 3(9). DOI: 10.1038/nrn916.
Watson, C. J., B. J. Venton and R. T. Kennedy (2006), "In vivo measurements of neurotransmitters by microdialysis sampling.” Analytical Chemistry 78(5).